SH3BP2 (SH3 domain binding protein 2)
Homo sapiens, PhosphoSitePlus regulatory sites

Protein type: Adaptor/scaffold
UniProt: P78314

Modified sites with a known effect (4):
- Y183 phosphorylation: HDDEDDSyLEPDSPE | function: molecular association, regulation | process: transcription, altered | protein binding: VAV1 (induced) | PMID 15751964
- S225 phosphorylation: SDMPRAHsFTSKGPG | function: molecular association, regulation | protein binding: 14-3-3 theta (induced) | PMID 12501243
- S278 phosphorylation: PATPRRMsDPPLSTM | function: molecular association, regulation | protein binding: 14-3-3 theta (induced) | PMID 12501243
- Y448 phosphorylation: GDDSDEDyEKVPLPN | function: molecular association, regulation | process: transcription, altered | protein binding: Lck (induced) | PMID 15751964
